BAG1 (BCL2-associated athanogene)
Signalling relations curated in SPIKE. Organism: Homo sapiens.

Member of: BAG (family)
Upstream: MYC activates (+) BAG1 by transcription regulation. MYC putative target genes [Zeller 2006, PMID 17093053]
Downstream: BAG1 activates (+) BCL2 by physical interaction [Bardelli A 1996, PMID 8947043]
Downstream: BAG1 inhibits (-) PPP1R15A by physical interaction [Hung WJ 2003, PMID 12724406]
Interacts with: SIAH1 (IP) [PMID 16713569]; ST13 (IP) [PMID 11741305, 16189514]; STUB1 (IP) [PMID 16189514]; BCL2L1 (IP) [PMID 16189514]; NR3C1 (IP) [PMID 16189514]; PDGFRB (IP) [PMID 16189514]; HDAC3 (IP) [PMID 19595997]; NCOR2 (IP) [PMID 19595997]; NCOR1 (IP) [PMID 19595997]; RAF1 (IP) [PMID 8692945, 16116448, 16189514]; RARA (IP) [PMID 9642262, 16713569]; RB1 (IP) [PMID 16189514]; AR (IP) [PMID 11278763, 16713569]; PPP1R15A (IP) [PMID 16189514]; HSPA8 (IP) [PMID 16189514, 19800331]; HSPA1B [PMID 11231577]